Organism: Homo sapiens
Source: Lambert2018, binding domain

Members (17):
1. EOMES, MGA, TBR1, TBX1, TBX10, TBX15, TBX18, TBX19, TBX2, TBX20, TBX21, TBX22, TBX3, TBX4, TBX5, TBX6, TBXT

Category: T-box